One subsystem of Curated model of A. baumannii ATCC 19606 (BioModels MODEL2406250008), a genome-scale metabolic model of Acinetobacter baumannii ATCC 19606 = CIP 70.34 = JCM 6841: 7 reactions and 6 genes.

reaction | equation | compartment | EC | gene rule | PMID
Pyridoxamine-5'-phosphate:oxygen oxidoreductase (deaminating) | Pyridoxamine phosphate + Oxygen + H2O => Pyridoxal phosphate + Ammonia + Hydrogen peroxide | cytoplasm | 1.4.3.5 | PROKKA_01218 | -
Pyridoxal-5'-phosphate phosphohydrolase | Pyridoxal phosphate + H2O => Pyridoxal + Orthophosphate | cytoplasm | 3.1.3.74 | PROKKA_00493 | -
D-Erythrose 4-phosphate:NAD+ oxidoreductase | D-Erythrose 4-phosphate + NAD+ + H2O => 4-Phospho-D-erythronate + NADH + H+ | cytoplasm | 1.2.1.72 | PROKKA_03429 | -
4-phospho-D-erythronate:NAD+ 2-oxidoreductase | 4-Phospho-D-erythronate + NAD+ <=> 2-Oxo-3-hydroxy-4-phosphobutanoate + NADH + H+ | cytoplasm | 1.1.1.290 | PROKKA_01963 | -
O-Phospho-4-hydroxy-L-threonine:2-oxoglutarate aminotransferase | 2-Oxo-3-hydroxy-4-phosphobutanoate + L-Glutamate <=> O-Phospho-4-hydroxy-L-threonine + 2-Oxoglutarate | cytoplasm | 2.6.1.52 | PROKKA_01986 | -
pyridoxine 5'-phosphate synthase | 3-Amino-2-oxopropyl phosphate + 1-Deoxy-D-xylulose 5-phosphate => Pyridoxine phosphate + Orthophosphate + 2 H2O | cytoplasm | 2.6.99.2 | PROKKA_02053 | -
Pyridoxine 5-phosphate:oxygen oxidoreductase | Pyridoxine phosphate + Oxygen => Pyridoxal phosphate + Hydrogen peroxide | cytoplasm | 1.4.3.5 | PROKKA_01218 | -

Genes: PROKKA_00493, PROKKA_01218, PROKKA_03429, PROKKA_01963, PROKKA_01986, PROKKA_02053

Subsystem: Vitamin B6 metabolism; rn01100 Metabolic pathways